Reaction: Reduced acceptor (MNXM1102419) + H2O2 (MNXM732620) = Acceptor (MNXM8975) + 2 H2O (WATER)
Not balanced or not checked.
Compounds:
- Reduced acceptor (MNXM1102419; keggC:C00030)
- H2O2 (MNXM732620; chebi:16240), H2O2, charge 0, SMILES [H]OO[H]
- Acceptor (MNXM8975; keggC:C00028)
- H2O (WATER; mnx:WATER), H2O, charge 0, SMILES [H]O[H]

The same reaction in each source database:
- KEGG: Reduced acceptor + Hydrogen peroxide <=> Acceptor + 2 H2O

Names: donor:hydrogen-peroxide oxidoreductase; catalase peroxidase; peroxidase
EC numbers: 1.11.1.21 (catalase peroxidase); 1.11.1.7 (peroxidase)
Source identifiers: KEGG R03532
MetaNetX MNXR108233
